4-hydroxyestrone + UDP-alpha-D-glucuronate = estrone 4-O-(beta-D-glucuronate) + UDP + H(+)
Rhea reaction RHEA:53060

Left side:
- 4-hydroxyestrone: CHEBI:87602; formula C18H22O3, charge 0; SMILES C[C@]12CC[C@@H]3c4ccc(O)c(O)c4CC[C@H]3[C@@H]1CCC2=O
- UDP-alpha-D-glucuronate [UDP-α-D-glucuronate(3−)]: CHEBI:58052; formula C15H19N2O18P2, charge -3; SMILES O=C([O-])[C@H]1O[C@H](OP(=O)([O-])OP(=O)([O-])OC[C@H]2O[C@@H](n3ccc(=O)[nH]c3=O)[C@H](O)[C@@H]2O)[C@H](O)[C@@H](O)[C@@H]1O
Right side:
- estrone 4-O-(beta-D-glucuronate) [4-hydroxyestrone 4-O-(β-D-glucuronide)(1−)]: CHEBI:136970; formula C24H29O9, charge -1; SMILES C[C@]12CC[C@@H]3c4ccc(O)c(O[C@@H]5O[C@H](C(=O)[O-])[C@@H](O)[C@H](O)[C@H]5O)c4CC[C@H]3[C@@H]1CCC2=O
- UDP [UDP(3−)]: CHEBI:58223; formula C9H11N2O12P2, charge -3; SMILES O=c1ccn([C@@H]2O[C@H](COP(=O)([O-])OP(=O)([O-])[O-])[C@@H](O)[C@H]2O)c(=O)[nH]1
- H(+) [hydron]: CHEBI:15378; formula H, charge 1; SMILES [H+]
Reaction SMILES (left to right): [H][C@@]12CCC3=C(C=CC(O)=C3O)[C@@]1([H])CC[C@]1(C)C(=O)CC[C@@]21[H].O=C1C=CN([C@@H]2O[C@H](COP(=O)([O-])OP(=O)([O-])O[C@H]3O[C@H](C(=O)[O-])[C@@H](O)[C@H](O)[C@H]3O)[C@@H](O)[C@H]2O)C(=O)N1>>[H][C@@]12CCC3=C(C=CC(O)=C3O[C@@H]3O[C@H](C(=O)[O-])[C@@H](O)[C@H](O)[C@H]3O)[C@@]1([H])CC[C@]1(C)C(=O)CC[C@@]21[H].O=C1C=CN([C@@H]2O[C@H](COP(=O)([O-])OP(=O)([O-])[O-])[C@@H](O)[C@H]2O)C(=O)N1.[H+]
Status: approved, chemically balanced.
Gene Ontology function: GO:0015020 glucuronosyltransferase activity
Specific form of: alcohol glucuronate acceptor + UDP-alpha-D-glucuronate = a beta-D-glucuronoside + UDP + H(+) (RHEA:63692)

Enzymes curated in Swiss-Prot (6 proteins, 3 organisms):
- Homo sapiens (Human): UGT1A9, UDP-glucuronosyltransferase 1A9 (O60656; physiological direction left-to-right; experimental; PMID:15472229); UGT2B7, UDP-glucuronosyltransferase 2B7 (P16662; physiological direction left-to-right; experimental; PMID:15472229); UGT1A8, UDP-glucuronosyltransferase 1A8 (Q9HAW9; physiological direction left-to-right; experimental; PMID:15472229)
- Mus musculus (Mouse): Ugt1a9, UDP-glucuronosyltransferase 1A9 (Q62452; physiological direction left-to-right; by similarity)
- Rattus norvegicus (Rat): Ugt2b7, UDP-glucuronosyltransferase 2B7 (Q62789; physiological direction left-to-right; by similarity); Ugt1a8, UDP-glucuronosyltransferase 1A8 (Q64634; physiological direction left-to-right; by similarity)

Literature: PMID:15472229
